ModelSEED model template for human. Each reaction is followed by the functional roles that bring it into a model.

NAD + CoA + Acetaldehyde <=> NADH + Acetyl-CoA + H+ (rxn00171; conditional)
  requires: Acetaldehyde dehydrogenase (acetylating) (EC 1.2.1.10) OR Acetaldehyde dehydrogenase (EC 1.2.1.10)
Acetyl-CoA + L-Phenylalanine <=> CoA + H+ + N-Acetyl-L-phenylalanine (rxn00492; conditional)
H2O + ATP + L-Phenylalanine <=> PPi + AMP + H+ + D-Phenylalanine (rxn00485; conditional)
2-Oxoglutarate + D-Phenylalanine <=> Phenylpyruvate + D-Glutamate (rxn01156; conditional)
  requires: D-amino-acid transaminase (EC 2.6.1.21)
O2 + Phenylpyruvate => CO2 + 2-Hydroxyphenylacetate (rxn00999; conditional)
  requires: 4-hydroxyphenylpyruvate dioxygenase (EC 1.13.11.27)
O2 + L-Phenylalanine <=> H2O + CO2 + 2-Phenylacetamide (rxn00489; conditional)
  requires: phenylalanine 2-monooxygenase (EC 1.13.12.9)
L-Phenylalanine + H+ => CO2 + Phenethylamine (rxn00497; conditional)
  requires: Aromatic-L-amino-acid decarboxylase (EC 4.1.1.28)
H2O + O2 + Phenethylamine <=> NH3 + H2O2 + alpha-Tolualdehyde (rxn01903; conditional)
  requires: monoamine oxidase (EC 1.4.3.4)
H2O + NAD + alpha-Tolualdehyde <=> NADH + H+ + PACT (rxn01840; conditional)
  requires: Phenylacetaldehyde dehydrogenase (EC 1.2.1.39)
ATP + CoA + PACT => PPi + AMP + H+ + Phenylacetyl-CoA (rxn01842; conditional)
  requires: Phenylacetate-coenzyme A ligase (EC 6.2.1.30) PaaF
L-Glutamine + Phenylacetyl-CoA <=> CoA + H+ + alpha-N-Phenylacetyl-L-glutamine (rxn01878; conditional)
NAD + PLCT <=> NADH + H+ + Phenylpyruvate (rxn00997; conditional)
  requires: (R)-4-hydroxyphenyllactate dehydrogenase (EC 1.1.1.222) OR hydroxyphenylpyruvate reductase (EC 1.1.1.237)
H+ + Phenylpyruvate <=> CO2 + alpha-Tolualdehyde (rxn01003; conditional)
H2O + NADP + alpha-Tolualdehyde <=> NADPH + H+ + PACT (rxn01841; conditional)
H2O + H+ + 2-Phenylacetamide <=> NH3 + PACT (rxn01843; conditional)
  requires: Aliphatic amidase amiE (EC 3.5.1.4)
NADP + PLCT <=> NADPH + H+ + Phenylpyruvate (rxn00998; conditional)
  requires: (R)-4-hydroxyphenyllactate dehydrogenase (EC 1.1.1.222) OR hydroxyphenylpyruvate reductase (EC 1.1.1.237)
Phenylpyruvate <=> enol-Phenylpyruvate (rxn01004; conditional)
  requires: phenylpyruvate tautomerase (EC 5.3.2.1)
NAD + 2-phenylethanol <=> NADH + H+ + alpha-Tolualdehyde (rxn01902; conditional)
  requires: aryl-alcohol dehydrogenase (EC 1.1.1.90)
H2O + NAD + alpha-Tolualdehyde <=> NADH + 2 H+ + Phenylacetic acid (rxn20533; gapfilling)
NADH + O2 + H+ + Melilotate => H2O + NAD + 2,3-Dihydroxyphenylpropanoate (rxn02416; conditional)
  requires: 3-(3-hydroxy-phenyl)propionate hydroxylase (EC 1.14.13.-) OR melilotate 3-monooxygenase (EC 1.14.13.4)
O2 + 2,3-Dihydroxyphenylpropanoate => H+ + 2-Hydroxy-6-oxonona-2,4-diene-1,9-dioate (rxn03038; conditional)
  requires: 2,3-dihydroxyphenylpropionate 1,2-dioxygenase (EC 1.13.11.-) OR 3-carboxyethylcatechol 2,3-dioxygenase (EC 1.13.11.16)
H2O + 2-Hydroxy-6-oxonona-2,4-diene-1,9-dioate => Succinate + H+ + Oxopent-4-enoate (rxn01895; conditional)
  requires: 2-hydroxy-6-ketonona-2,4-dienedioic acid hydrolase (EC 3.7.1.-)
H2O + Oxopent-4-enoate => 4-Hydroxy-2-oxovalerate (rxn01893; conditional)
  requires: 2-keto-4-pentenoate hydratase (EC 4.2.1.-)
Pyruvate + Acetaldehyde <=> 4-Hydroxy-2-oxovalerate (rxn00540; conditional)
  requires: 4-hydroxy-2-oxovalerate aldolase (EC 4.1.3.-) OR 4-hydroxy-2-oxovalerate aldolase (EC 4.1.3.39)
H2O + Feruloyl-CoA <=> 4-Hydroxy-3-methoxyphenyl-beta-hydroxypropionyl-CoA (rxn04024; conditional)
NADH + O2 + H+ + Phenylpropanoate => NAD + cis-3-(3-carboxyethyl)-3,5-cyclohexadiene-1,2-diol (rxn04597; conditional)
  requires: 3-phenylpropionate dioxygenase, alpha subunit (EC 1.14.12.19) OR 3-phenylpropionate dioxygenase, beta subunit (EC 1.14.12.19) OR (3-phenylpropionate dioxygenase ferredoxin subunit AND 3-phenylpropionate dioxygenase ferredoxin--NAD(+) reductase component (EC 1.18.1.3))
NAD + cis-3-(3-carboxyethyl)-3,5-cyclohexadiene-1,2-diol <=> NADH + H+ + 2,3-Dihydroxyphenylpropanoate (rxn04599; conditional)
  requires: 2,3-dihydroxy-2,3-dihydro-phenylpropionate dehydrogenase (EC 1.3.1.-)
NADH + O2 + H+ + Dihydro-3-coumaric acid => H2O + NAD + 2,3-Dihydroxyphenylpropanoate (rxn04601; conditional)
  requires: 3-(3-hydroxy-phenyl)propionate hydroxylase (EC 1.14.13.-)
H2O + 2-Hydroxy-6-ketononatrienedioate => H+ + Fumarate + Oxopent-4-enoate (rxn04604; conditional)
  requires: 2-hydroxy-6-ketonona-2,4-dienedioic acid hydrolase (EC 3.7.1.-)
Cathinone => Pyruvophenone (rxn15956; gapfilling)
CO2 + Pyruvophenone => Pyruvate + Benzoate (rxn15955; gapfilling)
H2O + Hippurate <=> Glycine + Benzoate (rxn01037; conditional)
8-Methyl-6-nonenoic acid => 3 Malonyl-CoA + Isobutyryl-CoA (rxn15957; gapfilling)
H2O + NADP + 3-Oxo-5,6-dehydrosuberyl-CoA semialdehyde <=> NADPH + 2 H+ + 3-Oxo-5,6-dehydrosuberyl-CoA (rxn16661; gapfilling)
CoA + 3-Oxo-5,6-dehydrosuberyl-CoA <=> Acetyl-CoA + 5-Carboxy-2-pentenoyl-CoA (rxn16680; gapfilling)
Acetyl-CoA + Succinyl-CoA <=> CoA + 3-Oxoadipyl-CoA (rxn00598; conditional)
NAD + (3S)-3-Hydroxyadipyl-CoA <=> NADH + H+ + 3-Oxoadipyl-CoA (rxn04750; conditional)
  requires: (Enoyl-CoA hydratase [isoleucine degradation] (EC 4.2.1.17) AND 3-hydroxyacyl-CoA dehydrogenase (EC 1.1.1.35)) OR 3-hydroxyacyl-CoA dehydrogenase (EC 1.1.1.35)
H2O + 2-Oxepin-2(3H)-ylideneacetyl-CoA => 3-Oxo-5,6-dehydrosuberyl-CoA semialdehyde (rxn16677; gapfilling)
2-Oxepin-2(3H)-ylideneacetyl-CoA => 2-(1,2-Epoxy-1,2-dihydrophenyl)acetyl-CoA (rxn16678; gapfilling)
NAD + CoA + Benzoylformate <=> NADH + CO2 + Benzoyl-CoA (rxn01772; conditional)
Glycine + Benzoyl-CoA <=> CoA + H+ + Hippurate (rxn01773; conditional)
Acetyl-CoA + D-Phenylalanine <=> CoA + H+ + N-Acetyl-D-phenylalanine (rxn02754; conditional)
NADH + O2 + PACT <=> H2O + NAD + 2-Hydroxyphenylacetate (rxn03783; conditional)
Glycine + Phenylacetyl-CoA <=> CoA + H+ + Phenylacetylglycine (rxn04073; conditional)
H2O + 5-Carboxy-2-pentenoyl-CoA <=> (3S)-3-Hydroxyadipyl-CoA (rxn04751; conditional)
H2O + 2 Chinone + Phenylacetyl-CoA <=> 2 Quinol + Phenylglyoxylyl-CoA (rxn04999; conditional)
H2O + Phenylglyoxylyl-CoA <=> CoA + H+ + Benzoylformate (rxn05047; conditional)
NADPH + O2 + H+ + Phenylacetyl-CoA => H2O + NADP + 2-(1,2-Epoxy-1,2-dihydrophenyl)acetyl-CoA (rxn16679; gapfilling)
H2O + Phenylacetyl-CoA => CoA + H+ + Phenylacetic acid (rxn16681; gapfilling)

These steps belong to the pathway Phenylalanine metabolism.